Organism: Homo sapiens
Source: HGNC, functional category of intercellular communication
Parent category: receptor

Members (5):
S1PR1, S1PR2, S1PR3, S1PR4, S1PR5

Category: sphingosine phosphate